Pathway: Purine metabolism
Organism: Acinetobacter baumannii (strain ATCC 17978 / DSM 105126 / CIP 53.77 / LMG 1025 / NCDC KC755 / 5377)

Class: Purine metabolism

Member: Nucleoside diphosphate kinase, gene ndk (A1S_0498), UniProt A3M207, EC 2.7.4.6
  dZDP + ATP = dZTP + ADP [RHEA:67644]
  a 2'-deoxyribonucleoside 5'-diphosphate + ATP = a 2'-deoxyribonucleoside 5'-triphosphate + ADP [RHEA:44640]
  a ribonucleoside 5'-diphosphate + ATP = a ribonucleoside 5'-triphosphate + ADP [RHEA:18113]
  Cofactors: Mg(2+)
  Location: Cytoplasm
  Evidence for the pathway: by similarity
